Class: catalytic receptor

Members:
tumor necrosis factor receptor 1: TNFRSF1A (TNF receptor superfamily member 1A)
tumor necrosis factor receptor 2: TNFRSF1B (TNF receptor superfamily member 1B)
lymphotoxin β receptor: LTBR (lymphotoxin beta receptor)
OX40: TNFRSF4 (TNF receptor superfamily member 4)
CD40: CD40 (CD40 molecule)
Fas: FAS (Fas cell surface death receptor)
decoy receptor 3: TNFRSF6B (TNF receptor superfamily member 6b)
CD27: CD27 (CD27 molecule)
CD30: TNFRSF8 (TNF receptor superfamily member 8)
4-1BB: TNFRSF9 (TNF receptor superfamily member 9)
death receptor 4: TNFRSF10A (TNF receptor superfamily member 10a)
death receptor 5: TNFRSF10B (TNF receptor superfamily member 10b)
decoy receptor 1: TNFRSF10C (TNF receptor superfamily member 10c)
decoy receptor 2: TNFRSF10D (TNF receptor superfamily member 10d)
receptor activator of NF-kappa B: TNFRSF11A (TNF receptor superfamily member 11a)
osteoprotegerin: TNFRSF11B (TNF receptor superfamily member 11b)
death receptor 3: TNFRSF25 (TNF receptor superfamily member 25)
TWEAK receptor: TNFRSF12A (TNF receptor superfamily member 12A)
TACI: TNFRSF13B (TNF receptor superfamily member 13B)
BAFF receptor: TNFRSF13C (TNF receptor superfamily member 13C)
herpes virus entry mediator: TNFRSF14 (TNF receptor superfamily member 14)
nerve growth factor receptor: NGFR (nerve growth factor receptor)
B cell maturation antigen: TNFRSF17 (TNF receptor superfamily member 17)
glucocorticoid-induced TNF receptor: TNFRSF18 (TNF receptor superfamily member 18)
toxicity and JNK inducer: TNFRSF19 (TNF receptor superfamily member 19)
RELT: RELT (RELT TNF receptor)
death receptor 6: TNFRSF21 (TNF receptor superfamily member 21)
TNFRSF22
TNFRSF23
ectodysplasin A2 isoform receptor: EDA2R (ectodysplasin A2 receptor)
ectodysplasin 1, anhidrotic receptor: EDAR (ectodysplasin A receptor)

Target family: Tumour necrosis factor (TNF) receptor family